A logical model

- erbb14: symbol S_69; in cytosol; initial 0; levels 0-1. Heterodimer composed of ErbB1-and ErbB4-receptor [1]: Epidermal growth factor receptor
- dag: symbol S_71; in cytosol; initial 0; levels 0-1. Diacylglycerol PubChem ID: 6026790
- shp2: symbol S_73; in cytosol; initial 0; levels 0-1. Protein tyrosine phosphatase, non-receptor type 11 UniProt ID: Q06124
- ccbl: symbol S_74; in cytosol; initial 0; levels 0-1. Cas-Br-M (murine) ecotropic retroviral transforming sequence Protein Product Name: Kynurenine--oxoglutarate transaminase 1 UniProt ID: Q16773 Gene Name: CBL
- actinreorg: symbol S_75; in cytosol; initial 0; levels 0-1. Full Name: actin reorganization Symbolizes actin reorganizing effects initiated by LIMK1 [1].
- bad: symbol S_76; in cytosol; initial 0; levels 0-1. BCL2-associated agonist of cell death [Homo sapiens (human)]
- erbb11: symbol S_77; in cytosol; initial 0; levels 0-1. Homodimer composed of two ErbB1- receptors [1]: EGFR epidermal growth factor receptor
- plcg: symbol S_78; in cytosol; initial 0; levels 0-1. phospholipase C, gamma 1 (PLCG1) UniProt Accession ID: P19174 Gene Name: PLCG1 NCBI Gene ID: 5535
- erbb44: symbol S_79; in cytosol; initial 0; levels 0-1. Homodimer composed of two ErbB4-receptors [1]: Receptor tyrosine-protein kinase erbB-4
- gsk3: symbol S_80; in cytosol; initial 0; levels 0-1. Glycogen synthase kinase 3 [Homo sapiens(human)] ?/? (species refers to both currently known isoforms)
- pi34p2: symbol S_81; in cytosol; initial 0; levels 0-1. Phosphoinositide-3,4-bisphosphate PubChem ID:
- stat3: symbol S_84; in cytosol; initial 0; levels 0-1. signal transducer and activator of transcription 3 (acute-phase response factor) (STAT3) UniProt Accession ID: P40763 Gene Name: STAT3 Gene ID: 6774 signal tra
- mkk3: symbol S_86; in cytosol; initial 0; levels 0-1. Mitogen-activated protein kinase kinase 3 [Homo sapiens(human)]
- elk1: symbol S_87; in cytosol; initial 0; levels 0-1. ELK1, member of ETS oncogene family [Homo sapiens (human)]
- nucerk12: symbol S_88; in cytosol; initial 0; levels 0-1. A phosphorylated dimer of ERK1/2, located in the nucleus [1]. Mitogen-activated protein kinase 3 (Erk1) UniProt ID: P27361
- nck: symbol S_89; in cytosol; initial 0; levels 0-1. NCK adaptor protein 1 UniProt ID: P16333
- rin1: symbol S_90; in cytosol; initial 0; levels 0-1. RAS and RAB interactor 1 UniProt ID: Q13671 Gene Name: RIN1 Gene ID: 9610
- rheb: symbol S_91; in cytosol; initial 0; levels 0-1. Ras homolog enriched in brain UniProt ID: Q15382 Gene Name: RHEB Gene ID: 6009
- erk12: symbol S_93; in cytosol; initial 0; levels 0-1. For this model, erk 1 is not differentiated from erk2. This node therefore represents either erk 1 or erk 2 [1]. Mitogen-activated protein kinase 3
- shp1: symbol S_94; in cytosol; initial 0; levels 0-1. Recommended name: Tyrosine-protein phosphatase non-receptor type 6
- mtor_ric: symbol S_95; in cytosol; initial 0; levels 0-1. Complex of mTOR and RICTOR [1]. Mechanistic target of rapamycin (serine/threonine kinase) UniProt ID: P42345
- rntre: symbol S_96; in cytosol; initial 0; levels 0-1. Related to the N terminus of tre UniProt ID: Q92738 Gene Name: USP6NL Gene ID: 9712
- stat1: symbol S_97; in cytosol; initial 0; levels 0-1. Signal transducer and activator of transcription 1 Uniport ID: P42224 Gene Name: STAT1
- mekk1: symbol S_98; in cytosol; initial 0; levels 0-1. Mitogen-activated protein kinase kinase kinase 1, E3 ubiquitin protein ligase UniProt ID: Q13233
- sos1esp8e3b1: symbol S_99; in cytosol; initial 0; levels 0-1. Represents a complex of SOS1, Eps8 and E3b1 [1]. Son of sevenless homolog 1 UniProt ID: Q07889 Gene Name: SOS1 Gene ID: 6654
- p90rsk: symbol S_100; in cytosol; initial 0; levels 0-1. Ribosomal protein S6 kinase, 90kDa polypeptide 1 Uniprot ID: Q9UK32
- akt: symbol S_101; in cytosol; initial 0; levels 0-1. Name: protein kinase B Gene Name: AKT1 UNIPROT ID: P31749 Gene ID: 207
- erbb12: symbol S_102; in cytosol; initial 0; levels 0-1. Heterodimer composed of ErbB1-and ErbB2-receptor [1]: Epidermal growth factor receptor
- pkc: symbol S_103; in cytosol; initial 0; levels 0-1. The protein kinase c family consists of 15 isozymes in humans [49]. Protein Kinase C alpha Uniprot ID: P17252 Gene Name: PRKCA Gene ID:5578

Logical rules
- erbb13: level 1 if S_82 = 1 and S_26 = 1 and S_43 = 1 and not (S_32 = 1 or S_58 = 1) or S_62 = 1 and S_26 = 1 and S_43 = 1 and not (S_32 = 1 or S_58 = 1) or S_85 = 1 and S_26 = 1 and S_43 = 1 and not (S_32 = 1 or S_58 = 1) or S_17 = 1 and S_26 = 1 and S_43 = 1 and not (S_32 = 1) or S_83 = 1 and S_26 = 1 and S_43 = 1 and not (S_32 = 1 or S_58 = 1) or S_13 = 1 and S_26 = 1 and S_43 = 1 and not (S_32 = 1 or S_58 = 1) or S_72 = 1 and S_26 = 1 and S_43 = 1 and not (S_32 = 1 or S_58 = 1) or S_3 = 1 and S_26 = 1 and S_43 = 1 and not (S_32 = 1 or S_58 = 1); otherwise 0
   inputs: tgfa (activates), erbb3 (activates), btc (activates), ar (activates), erbb1 (activates), egf (activates), shp1d (inhibits), nrg1b (activates), nrg1a (activates), nrg2a (activates), epr (activates), erbb2 (inhibits)
   Ar, btc, egf, epr, nrg1a, nrg1b, nrg2a, tgfa are all activators of erbb13, however they all require both erbb1 and erbb3 to be active to activate erbb13. Shp1d is a negative regulator of erbb13 and is dominant over all positive regulators [1].
- hsp27: level 1 if S_19 = 1; otherwise 0
   inputs: mk2 (activates)
   Mk2 activates HSP27 [1].
- aktd: level 1 if S_101 = 1; otherwise 0
   inputs: akt (activates)
   Reaction that is only included for modeling the time delay Akt deactivates Raf1 [1].
- ptend: level 1 if S_63 = 1; otherwise 0
   inputs: pten (activates)
   Pten activates ptend [1].
- jnk: level 1 if S_42 = 1 and S_10 = 1; otherwise 0
   inputs: mkk7 (activates), mkk4 (activates)
   Mkk4 and Mkk7 are both required to activate jnk [1].
- erbb23: level 1 if S_104 = 1 and S_26 = 1 and S_58 = 1 or S_82 = 1 and S_26 = 1 and S_58 = 1 or S_62 = 1 and S_26 = 1 and S_58 = 1 or S_72 = 1 and S_26 = 1 and S_58 = 1 or S_34 = 1 and S_26 = 1 and S_58 = 1 or S_85 = 1 and S_26 = 1 and S_58 = 1; otherwise 0
   inputs: erbb3 (activates), btc (activates), bir (activates), nrg1b (activates), nrg1a (activates), nrg2b (activates), erbb2 (activates), epr (activates)
   Bir, btc, epr, nrg1a, nrg1b, nrg2b are all positive regulators of erbb23, however, all positive regulators require the presence of both erbb2 and erbb3 to activate erbb23 [1].
- mkk6: level 1 if S_15 = 1; otherwise 0
   inputs: mlk3 (activates)
   Mlk3 activates mkk6 [1].
- mkk4: level 1 if S_12 = 1 or S_15 = 1 or S_98 = 1; otherwise 0
   inputs: mlk3 (activates), mekk1 (activates), mekk4 (activates)
   Mekk1, mekk4, and mlk3 each activate mkk4 [1].
- ca: level 1 if S_66 = 1; otherwise 0
   inputs: ip3 (activates)
   Ip3 activates Ca [1].
- mekk4: level 1 if S_20 = 1; otherwise 0
   inputs: raccdc42 (activates)
   Raccdc42 activates mekk4 [1].
- p70s6_1: level 1 if S_7 = 1 or S_93 = 1; otherwise 0
   inputs: erk12 (activates), jnk (activates)
   Erk12 and jnk each activate p70s6_1 [1].
- mlk3: level 1 if S_20 = 1; otherwise 0
   inputs: raccdc42 (activates)
   Raccdc42 activates mlk3 [1].
- endocyt_degrad: level 1 if S_74 = 1 and S_29 = 1; otherwise 0
   inputs: ccbl (activates), rab5a (activates)
   Rab5a and ccbl are both required for endocyt_degrad [1].
- pak1: level 1 if S_68 = 1 and S_20 = 1 or S_89 = 1 and S_20 = 1; otherwise 0
   inputs: grb2 (activates), raccdc42 (activates), nck (activates)
   Grb2 and raccdc42 can activate pak1, or alternately nck and raccdc42 can activate pak1 [1].
- mk2: level 1 if S_38 = 1; otherwise 0
   inputs: p38 (activates)
   p38 is an activator of mk2 [1].
- raccdc42: level 1 if S_99 = 1 or S_21 = 1; otherwise 0
   inputs: vav2 (activates), sos1esp8e3b1 (activates)
   Both vav2 and sos1esp8e3b1 are activators of raccdc42 [1].

This is EGFR & ErbB Signaling (SBML model, repository KevinJChen/cellcollective).

Publication: PMID 19662154

The epidermal growth factor receptor (EGFR) signaling pathway is probably the best-studied receptor system in mammalian cells, and it also has become a popular example for employing mathematical modeling to cellular signaling networks. Dynamic models have the highest explanatory and predictive potential; however, the lack of kinetic information restricts current models of EGFR signaling to smaller sub-networks. This work aims to provide a large-scale qualitative model that comprises the main and also the side routes of EGFR/ErbB signaling and that still enables one to derive important functional properties and predictions. Using a recently introduced logical modeling framework, we first examined general topological properties and the qualitative stimulus-response behavior of the network. With species equivalence classes, we introduce a new technique for logical networks that reveals sets of nodes strongly coupled in their behavior. We also analyzed a model variant which explicitly accounts for uncertainties regarding the logical combination of signals in the model. The predictive power of this model is still high, indicating highly redundant sub-structures in the network. Finally, one key advance of this work is the introduction of new techniques for assessing high-throughput data with logical models (and their underlying interaction graph). By employing these techniques for phospho-proteomic data from primary hepatocytes and the HepG2 cell line, we demonstrate that our approach enables one to uncover inconsistencies between experimental results and our current qualitative knowledge and to generate new hypotheses and conclusions. Our results strongly suggest that the Rac/Cdc42 induced p38 and JNK cascades are independent of PI3K in both primary hepatocytes and HepG2. Furthermore, we detected that the activation of JNK in response to neuregulin follows a PI3K-dependent signaling pathway. (part 3 of 4)